Organism: not recorded
EC: 6.3.1.2

## Reactions catalysed
Adenosine triphosphate + L-Glutamic acid + Ammonia => Adenosine diphosphate + Phosphate + L-Glutamine

Enzyme or complex: Glutamine synthetase (glula, UniProt Q7T2P7)